[lipoyl-carrier protein]-N6-[(R)-lipoyl]-L-lysine:NAD+ lipoyltranferase (NAD+-hydrolysing; 2''-O-lipoyl-ADP-D-ribose-forming)
KEGG reaction R13186

[Equation]
Enzyme N6-(lipoyl)lysine + NAD+ + H2O <=> [Lipoyl-carrier protein]-L-lysine + 2''-O-Lipoyl-ADP-D-ribose + Nicotinamide

[Compounds]
  H2O (C00001, H2O)
  NAD+ (C00003, C21H28N7O14P2)
  Nicotinamide (C00153, C6H6N2O)
  Enzyme N6-(lipoyl)lysine (C15972, C8H14NOS2R)
  [Lipoyl-carrier protein]-L-lysine (C16240, NH2R)
  2''-O-Lipoyl-ADP-D-ribose (C22690, C23H35N5O15P2S2)

[Enzymes]
  NAD-dependent lipoamidase (EC 2.3.1.313)

[Cross-references]
  RHEA: 63643
